L-lactaldehyde degradation (aerobic)

Organisms with evidence: Chloroflexus aurantiacus J-10-fl, Bacillus subtilis subsp. subtilis str. 168, Scheffersomyces stipitis CBS 6054, Escherichia coli str. K-12 substr. MG1655, Methanocaldococcus jannaschii, Azotobacter vinelandii DJ
Source: MetaCyc

Identifier: PWY0-1317
Pathway class: Lactaldehyde Degradation
Part of: superpathway of fucose and rhamnose degradation; methylglyoxal degradation IV
Linked pathways: (S)-lactaldehyde -> L-rhamnose degradation I -> L-fucose degradation I; pyruvate -> pyruvate decarboxylation to acetyl CoA I
Expected taxonomic range: Archaea; Bacteria

Reaction steps:
1. (S)-lactaldehyde + NAD+ + H2O => (S)-lactate + NADH + 2 H+ (EC 1.2.1.22; LACTALDDEHYDROG-RXN)
   enzyme: L-lactaldehyde dehydrogenase [Chloroflexus aurantiacus J-10-fl], encoded by rhaEW (A9WGG0)
   enzyme: lactaldehyde dehydrogenase [Bacillus subtilis], encoded by rhaEW (BSU31220)
   enzyme: NAD+ L-lactaldehyde dehydrogenase [Scheffersomyces stipitis], encoded by LADH (A3LNE3)
   enzyme: L-lactaldehyde dehydrogenase, gene not recorded
   enzyme: lactaldehyde dehydrogenase [Escherichia coli], encoded by aldA (b1415); activated by a sulfhydryl group; inhibited by (S)-lactaldehyde, iodoacetate, Cu2+, NADH; located in cytosol
   enzyme: lactaldehyde dehydrogenase [Methanocaldococcus jannaschii], encoded by MJ1411; inhibited by iodoacetamide, N-ethylmaleimide
   enzyme: L-lactaldehyde dehydrogenase [Azotobacter vinelandii DJ], encoded by ladh (C1DMY3)
2. an electron-transfer quinone [out] + (S)-lactate => an electron-transfer quinol [out] + pyruvate (EC 1.1.5.M6; L-LACTDEHYDROGFMN-RXN)
   enzyme: L-lactate dehydrogenase [Escherichia coli], encoded by lldD (b3605); cofactors: FMN; activated by a phospholipid; inhibited by 2-hydroxy-3-butynoate; located in inner membrane (sensu Gram-negative Bacteria)

Genes (6): rhaEW, LADH, aldA, MJ1411, ladh, lldD
